Organism: Roseobacter sp. MED193
Source: RegPrecise 3
Regulator type: RNA regulatory element
Size: 10 genes in 2 operons
Method: comparative genomics reconstruction; positions are relative to the first gene's start codon

Regulated operons:
- thiB-thiP-thiQ. Element: GAGATACCTCGGGGT... at -128 (score 67). Genes: thiB (MED193_14432): Thiamin ABC transporter, substrate-binding component; thiP (MED193_14437): Thiamin ABC transporter, transmembrane component; thiQ (MED193_14442): Thiamin ABC transporter, ATPase component / Thiamine transport ATP-binding protein thiQ.
- thiC-thiO-thiS-thiG-thiE-thiF-thiD. Element: TAGCCTACGCAGGGG... at -246 (score 49.9). Genes: thiC (MED193_07728): Thiamin biosynthesis protein ThiC; thiO (MED193_07733): Glycine oxidase ThiO (EC 1.4.3.19); thiS (MED193_07738): Sulfur carrier protein ThiS; thiG (MED193_07743): Thiazole biosynthesis protein ThiG; thiE (MED193_07748): Thiamin-phosphate pyrophosphorylase (EC 2.5.1.3); thiF (MED193_07753): Thiamine biosynthesis protein ThiF; thiD (MED193_07758): Phosphomethylpyrimidine kinase (EC 2.7.4.7).

Regulon: TPP regulon
Biological process: Thiamine biosynthesis
Effector: Thiamine pyrophosphate
Regulator family: RF00059
Regulog: TPP - Rhodobacterales
